Curated chemical-gene interactions, Comparative Toxicogenomics Database
Organism: Homo sapiens

The compound results in increased expression of mRNA:
- CCL2, HAVCR1, VNN1 (PMID 21907259)
- ABCB1 (PMID 15120965)

The compound results in decreased activity of protein:
- HCN2, KCNH2, SCN5A (PMID 22024336)

The compound results in increased expression of protein:
- CXCL8 (PMID 11306435)

The compound results in increased phosphorylation of protein:
- TP53 (PMID 8076368)

Interactions in context:
- CYP2E1 gene SNP results in increased susceptibility to the compound (PMID 15289170)
- CYP2E1 protein results in increased metabolism of the compound (PMID 18350910)
- CYP2E1 protein results in increased oxidation of the compound (PMID 1664256)
- the compound results in increased localization of and results in increased activity of NFKB1 protein (PMID 11306435)
- the compound results in increased localization of and results in increased activity of RELA protein (PMID 11306435)

Effects on cell and tissue processes:
- [Trihalomethanes results in increased abundance of the compound] which results in decreased flagellated sperm motility, in Semen (PMID 31783240)
- [Trihalomethanes results in increased abundance of the compound] which results in decreased spermatogenesis, in Semen (PMID 31783240)

Compound: Chloroform (MeSH D002725)
